CDP-diacylglycerol biosynthesis in Pseudomonas entomophila (strain DSM 28517 / CCUG 61470 / CECT 7985 / L48)

Class: Phospholipid metabolism

Sub-pathway: CDP-diacylglycerol from sn-glycerol 3-phosphate
Step 1 of 3: Glycerol-3-phosphate acyltransferase, gene plsB (PSEEN4236), UniProt Q1I610, EC 2.3.1.15
  sn-glycerol 3-phosphate + an acyl-CoA = a 1-acyl-sn-glycero-3-phosphate + CoA [RHEA:15325]
  Location: Cell inner membrane; Peripheral membrane protein; Cytoplasmic side
  Evidence for the pathway: by sequence model
